Valine, leucine and isoleucine degradation in Streptomyces albus J1074
Subsystem of Salb-GEM, a genome-scale metabolic model of Streptomyces albus J1074. It holds 15 reactions and 40 genes.
The model file names no subsystems; reactions are grouped by the subsystem or pathway that their identifiers have in BiGG, VMH, KEGG or MetaCyc, so a group may be only a fragment of its pathway.

1. 3-hydroxyacyl-CoA dehydratase (3-hydroxyisobutyryl-CoA) (ECOAH12), EC 4.2.1.17
   2-Methylprop-2-enoyl-CoA + H2O ⇌ (S)-3-Hydroxyisobutyryl-CoA  (cytoplasm)
   Genes: XNR_0300 or XNR_2271
   Note: Included by getModelFromHomology

2. (S)-3-Hydroxyisobutyryl-CoA hydrolase (HIBH), EC 3.1.2.4
   (S)-3-Hydroxyisobutyryl-CoA + H2O ⇌ CoA + (S)-3-Hydroxyisobutyrate  (cytoplasm)
   Genes: XNR_0152 or XNR_0335
   Note: Additional reactions based on new genes from KEGG

3. 3-Hydroxy-2-methylpropanoate:NAD+ oxidoreductase (HMNO), EC 1.1.1.31, 1.1.1.35
   NAD+ + (S)-3-Hydroxyisobutyrate ⇌ H+ + (S)-Methylmalonate semialdehyde + NADH  (cytoplasm)
   Genes: XNR_0151 or XNR_0767
   Note: Additional reactions based on new genes from KEGG

4. Aldehyde dehydrogenase (NAD+) (ALDH), EC 1.2.1.3
   H2O + (S)-Methylmalonate semialdehyde + NAD+ → 2 H+ + Methylmalonate + NADH  (cytoplasm)
   Genes: XNR_1166 or XNR_1178 or XNR_3418 or XNR_3881 or XNR_4007 or XNR_5220
   Note: Included by getModelFromHomology

5. 2-oxoisovalerate dehydrogenase (acylating; 4-methyl-2-oxopentaoate) (OIVD1r), EC 1.2.1.25
   4-Methyl-2-oxopentanoate + CoA + NAD+ → CO2 + Isovaleryl-CoA + NADH  (cytoplasm)
   Genes: XNR_3055 or (XNR_3068 and XNR_3054) or XNR_3067 or XNR_3069 or XNR_5676 or XNR_3055 or (XNR_3068 and XNR_3054) or XNR_3067 or XNR_3069 or XNR_0677 or XNR_4702 or XNR_3055 or (XNR_3068 and XNR_3054) or XNR_3067 or XNR_3069 or XNR_4014 or XNR_3055 or (XNR_3068 and XNR_3054) or XNR_3067 or XNR_3056 or XNR_5676 or XNR_3055 or (XNR_3068 and XNR_3054) or XNR_3067 or XNR_3056 or XNR_0677 or XNR_4702 or XNR_3055 or (XNR_3068 and XNR_3054) or XNR_3067 or XNR_3056 or XNR_4014 or XNR_3055 or (XNR_3068 and XNR_3054) or XNR_3067 or XNR_3069 or XNR_5676 or XNR_3055 or (XNR_3068 and XNR_3054) or XNR_3067 or XNR_3069 or XNR_0677 or XNR_4702 or XNR_3055 or (XNR_3068 and XNR_3054) or XNR_3067 or XNR_3069 or XNR_4014 or XNR_3055 or (XNR_3068 and XNR_3054) or XNR_3067 or XNR_3056 or XNR_5676 or XNR_3055 or (XNR_3068 and XNR_3054) or XNR_3067 or XNR_3056 or XNR_0677 or XNR_4702 or XNR_3055 or (XNR_3068 and XNR_3054) or XNR_3067 or XNR_3056 or XNR_4014
   Note: Included by getModelFromHomology

6. 2-oxoisovalerate dehydrogenase (acylating; 3-methyl-2-oxobutanoate) (OIVD2), EC 1.2.1.25
   3-Methyl-2-oxobutanoate + CoA + NAD+ → CO2 + Isobutyryl-CoA + NADH  (cytoplasm)
   Genes: XNR_3055 or (XNR_3068 and XNR_3054) or XNR_3067 or XNR_3069 or XNR_5676 or XNR_3055 or (XNR_3068 and XNR_3054) or XNR_3067 or XNR_3069 or XNR_0677 or XNR_4702 or XNR_3055 or (XNR_3068 and XNR_3054) or XNR_3067 or XNR_3069 or XNR_4014 or XNR_3055 or (XNR_3068 and XNR_3054) or XNR_3067 or XNR_3056 or XNR_5676 or XNR_3055 or (XNR_3068 and XNR_3054) or XNR_3067 or XNR_3056 or XNR_0677 or XNR_4702 or XNR_3055 or (XNR_3068 and XNR_3054) or XNR_3067 or XNR_3056 or XNR_4014 or XNR_3055 or (XNR_3068 and XNR_3054) or XNR_3067 or XNR_3069 or XNR_5676 or XNR_3055 or (XNR_3068 and XNR_3054) or XNR_3067 or XNR_3069 or XNR_0677 or XNR_4702 or XNR_3055 or (XNR_3068 and XNR_3054) or XNR_3067 or XNR_3069 or XNR_4014 or XNR_3055 or (XNR_3068 and XNR_3054) or XNR_3067 or XNR_3056 or XNR_5676 or XNR_3055 or (XNR_3068 and XNR_3054) or XNR_3067 or XNR_3056 or XNR_0677 or XNR_4702 or XNR_3055 or (XNR_3068 and XNR_3054) or XNR_3067 or XNR_3056 or XNR_4014
   Note: Included by getModelFromHomology

7. 2-oxoisovalerate dehydrogenase (acylating; 3-methyl-2-oxopentanoate) (OIVD3), EC 1.2.1.25
   (S)-3-Methyl-2-oxopentanoate + CoA + NAD+ → 2-Methylbutanoyl-CoA + CO2 + NADH  (cytoplasm)
   Genes: XNR_3055 or (XNR_3068 and XNR_3054) or XNR_3067 or XNR_3069 or XNR_5676 or XNR_3055 or (XNR_3068 and XNR_3054) or XNR_3067 or XNR_3069 or XNR_0677 or XNR_4702 or XNR_3055 or (XNR_3068 and XNR_3054) or XNR_3067 or XNR_3069 or XNR_4014 or XNR_3055 or (XNR_3068 and XNR_3054) or XNR_3067 or XNR_3056 or XNR_5676 or XNR_3055 or (XNR_3068 and XNR_3054) or XNR_3067 or XNR_3056 or XNR_0677 or XNR_4702 or XNR_3055 or (XNR_3068 and XNR_3054) or XNR_3067 or XNR_3056 or XNR_4014 or XNR_3055 or (XNR_3068 and XNR_3054) or XNR_3067 or XNR_3069 or XNR_5676 or XNR_3055 or (XNR_3068 and XNR_3054) or XNR_3067 or XNR_3069 or XNR_0677 or XNR_4702 or XNR_3055 or (XNR_3068 and XNR_3054) or XNR_3067 or XNR_3069 or XNR_4014 or XNR_3055 or (XNR_3068 and XNR_3054) or XNR_3067 or XNR_3056 or XNR_5676 or XNR_3055 or (XNR_3068 and XNR_3054) or XNR_3067 or XNR_3056 or XNR_0677 or XNR_4702 or XNR_3055 or (XNR_3068 and XNR_3054) or XNR_3067 or XNR_3056 or XNR_4014
   Note: Included by getModelFromHomology

8. acyl-CoA dehydrogenase (2-Methyl-butanoyl-CoA) (ACOADH1), EC 1.3.99.2
   2-Methylbutanoyl-CoA + FAD → trans-2-Methylbut-2-enoyl-CoA + FADH2  (cytoplasm)
   Genes: XNR_0222 or XNR_1951 or XNR_4209 or XNR_5417
   Note: Included by getModelFromHomology

9. 2-Methylprop-2-enoyl-CoA (2-Methylbut-2-enoyl-CoA) (ECOAH9ir), EC 4.2.1.17
   trans-2-Methylbut-2-enoyl-CoA + H2O ⇌ (S)-3-Hydroxy-2-methylbutyryl-CoA  (cytoplasm)
   Genes: XNR_0300 or XNR_2271
   Note: Included by getModelFromHomology

10. 3-hydroxyacyl-CoA dehydrogenase (2-Methylacetoacetyl-CoA) (HACD9), EC 1.1.1.35
   (S)-3-Hydroxy-2-methylbutyryl-CoA + NAD+ ⇌ 2-Methyl-3-acetoacetyl-CoA + H+ + NADH  (cytoplasm)
   Genes: XNR_0300
   Note: Included by getModelFromHomology

11. acetyl-CoA C-acetyltransferase (MACCOAT), EC 2.3.1.9, 2.3.1.16
   2-Methyl-3-acetoacetyl-CoA + CoA → Acetyl-CoA + Propanoyl-CoA  (cytoplasm)
   Genes: XNR_0217 or XNR_0301 or XNR_0766 or XNR_1438 or XNR_1987 or XNR_2158 or XNR_3582
   Note: Included by getModelFromHomology

12. (R)-Methylmalonyl-CoA CoA-carbonylmutase (MMM2), EC 5.4.99.2
   (R)-Methylmalonyl-CoA ⇌ Succinyl-CoA  (cytoplasm)
   Genes: XNR_4666
   Note: Additional reactions based on new genes from KEGG

13. 3-hydroxyisovaleryl-CoA hydro-lyase (ECH_3hivcoa), EC 4.2.1.17
   3-Hydroxyisovaleryl-CoA ⇌ 3-Methylbut-2-enoyl-CoA + H2O  (cytoplasm)
   Genes: XNR_0150 or XNR_0152 or XNR_0335 or XNR_0767
   Note: Additional reactions based on new genes from KEGG

14. methylcrotonoyl-CoA carboxylase (MCCC), EC 6.4.1.4
   3-Methylbut-2-enoyl-CoA + ATP + Bicarbonate → 3-Methylglutaconyl-CoA + ADP + H+ + Phosphate  (cytoplasm)
   Genes: XNR_2274 or (XNR_4212 and XNR_2273) or XNR_4211
   Note: Included by getModelFromHomology

15. methylglutaconyl-CoA hydratase (MGCH), EC 4.2.1.18
   3-Methylglutaconyl-CoA + H2O ⇌ Hydroxymethylglutaryl-CoA  (cytoplasm)
   Genes: XNR_4027
   Note: Included by getModelFromHomology

Genes: XNR_0222, XNR_1951, XNR_4209, XNR_5417, XNR_1166, XNR_1178, XNR_3418, XNR_3881, XNR_4007, XNR_5220, XNR_0300, XNR_2271, XNR_0217, XNR_0301, XNR_0766, XNR_1438, XNR_1987, XNR_2158, XNR_3582, XNR_2274, XNR_4212, XNR_2273, XNR_4211, XNR_4027, XNR_3055, XNR_3068, XNR_3054, XNR_3067, XNR_3069, XNR_5676, XNR_0677, XNR_4702, XNR_4014, XNR_3056, XNR_4666, XNR_0150, XNR_0152, XNR_0335, XNR_0767, XNR_0151